A mathematical model

Component concentrations
  values: HCO3_int = 50 mM, HCO3_ext = 0 mM, Cl_int = 0 mM, Cl_ext = 0 mM
  d(HCO3_int)/dtime = 0
  d(HCO3_ext)/dtime = 1
  d(Cl_int)/dtime = 0
  d(Cl_ext)/dtime = 0

This is Weinstein_2000_AE1 (CellML model, repository biosimulations/biosimulations-physiome).

Publication: PMID 10894785

This is the CellML description of the Weinstein 2000 quantitative model of AE1 (Cl/HCO3 exchanger)
renal ion transport kidney medullary collecting duct